ModelSEED biochemistry: compounds

fusicoccin H aglycon (cpd35951): formula C20H32O4, charge 0, mass 336.47; SMILES CC(C)C1=C2[C@@H](O)[C@H](O)[C@H](C)[C@@H]3CC[C@H](CO)/C3=C/[C@@]2(C)[C@@H](O)C1; InChIKey BQQSHPYLUFFTFA-PIIODBBGSA-N; MetaCyc CPD-16841
9,10-dehydrofusarate (cpd35952): formula C10H10NO2, charge -1, mass 176.194; SMILES C=CCCc1ccc(C(=O)[O-])nc1; InChIKey CHNSJWFYRAXVMQ-UHFFFAOYSA-M; synonyms 9,10-dehydrofusaric acid; MetaCyc CPD-18033; reaction: Fusaric acid <=> 2 H+ + 9,10-dehydrofusarate (rxn42438)
cis-[PtCl(NH3)2(H2O)]+ (cpd35953): formula H7ClN2OPt, charge 2, mass 282.613; SMILES [NH3]~[Pt+2](~[NH3])([OH])[Cl]; synonyms cisplatin aquo complex; MetaCyc CPD-21200
7-methylhypoxanthine (cpd35954): formula C6H5N4O, charge -1, mass 150.14; SMILES Cn1cnc2[n-]cnc(=O)c21; InChIKey CBQMKYHLDADRLN-UHFFFAOYSA-M; MetaCyc CPD-19524
(NH4)6Mo7O24 &middot, 4H2O (cpd35955): synonyms (NH4)6Mo7O24 - 4H2O; ammonium heptamolybdate; ammonium heptamolybdate tetrahydrate; ammonium paramolybdate; MetaCyc CPD0-2508
S-(indol-3-ylmethylisothiocyanyl)-L-cysteinylglycine (cpd35956): formula C15H17N4O3S2, charge -1, mass 366.452; SMILES [NH3+][C@@H](CSC(=S)[N-]Cc1c[nH]c2ccccc12)C(=O)NCC(=O)[O-]; InChIKey RWZARYSAJVBOOM-NSHDSACASA-M; MetaCyc CPD-21170; reaction: H2O + indol-3-ylmethylisothiocyanate-glutathione <=> L-Glutamate + S-(indol-3-ylmethylisothiocyanyl)-L-cysteinylglycine (rxn45831)
rhamnetin 3-O-glucoside (cpd35957): formula C22H22O12, charge 0, mass 478.409; SMILES COc1cc(O)c2c(=O)c(O[C@@H]3O[C@H](CO)[C@@H](O)[C@H](O)[C@H]3O)c(-c3ccc(O)c(O)c3)oc2c1; InChIKey PHEWILLIAJUBQE-LFXZADKFSA-N; synonyms rhamnetin 3-glucoside; MetaCyc CPD-14970
2,7-dimethyl-deca-2,4,6,8-tetraenedial (cpd35958): formula C12H14O2, charge 0, mass 190.241; SMILES C/C(C=O)=C\C=C\C=C(C)\C=C\C=O; InChIKey GFXWLWOPYGKKOJ-SZZOTQSASA-N; MetaCyc CPD-21189
4-nitrophenyl-beta-L-arabinopyranoside (cpd35959): formula C11H13NO7, charge 0, mass 271.226; SMILES O=[N+]([O-])c1ccc(O[C@H]2OC[C@H](O)[C@H](O)[C@H]2O)cc1; InChIKey MLJYKRYCCUGBBV-UKKRHICBSA-N; synonyms p-nitrophenyl-beta-L-arabinoside; MetaCyc CPD-15092
astaxanthin dirhamnoside (cpd35960): formula C52H72O12, charge 0, mass 889.134; SMILES CC1=C(/C=C/C(C)=C/C=C/C(C)=C/C=C/C=C(C)/C=C/C=C(C)/C=C/C2=C(C)C(=O)[C@@H](O[C@H]3O[C@@H](C)[C@H](O)[C@@H](O)[C@H]3O)CC2(C)C)C(C)(C)C[C@H](O[C@H]2O[C@@H](C)[C@H](O)[C@@H](O)[C@H]2O)C1=O; InChIKey BTGYPRJWGLDQRP-DQLMOFESSA-N; MetaCyc CPD-17491; reaction: 2 GDP-D-rhamnose + 3,3'-dihydroxy-4,4'-diketo-beta,beta-carotene <=> 2 GDP + 2 H+ + astaxanthin dirhamnoside (rxn40536)
sucrose-2-isovalerate (cpd35961): formula C17H30O12, charge 0, mass 426.417; SMILES CC(C)CC(=O)O[C@H]1[C@@H](O[C@]2(CO)O[C@H](CO)[C@@H](O)[C@@H]2O)O[C@H](CO)[C@@H](O)[C@@H]1O; InChIKey FCMXSKJOSRXFDC-DESWSZMBSA-N; synonyms 2-isovaleroyl-sucrose; MetaCyc CPD-20285
(+)-orobanchol (cpd35963): formula C19H22O6, charge 0, mass 346.379; SMILES CC1=C[C@H](O/C=C2/C(=O)O[C@@H]3C4=C(CCCC4(C)C)[C@@H](O)[C@H]23)OC1=O; InChIKey CDBBMEYPRMUMTR-RZXXLYMMSA-N; MetaCyc CPD-14657
1-[(4xi)-beta-D-erythro-pentofuranosyl]-1,3,4,7-tetrahydro-2H-1,3-diazepin-2-one (cpd35964): formula C10H16N2O5, charge 0, mass 244.247; SMILES O=C1NCC=CCN1[C@@H]1O[C@H](CO)[C@@H](O)[C@H]1O; InChIKey HBBIVXDEBCKFIZ-FNCVBFRFSA-N; synonyms diazepinone riboside; MetaCyc CPD-15044
tryptoquialanine (cpd35968): formula C27H26N4O7, charge 0, mass 518.525; SMILES CC(=O)O[C@@H](C)c1nc2ccccc2c(=O)n1[C@@H]1C[C@]2(OC1=O)c1ccccc1N1C(=O)C(C)(C)N(O)[C@H]12; InChIKey NWBIHDXUFYUNGB-LROXJONJSA-N; MetaCyc CPD-17869; reaction: Acetyl-CoA + (4'R, 9S,9aS)-1-hydroxy-4'-(2-[(1S)-1-hydroxyethyl]-4-oxo-3,4-dihydroquinazolin-3-yl)-2,2-dimethyl-1,2,3,9a-tetrahydrospiro9imidazolidino(1,2-a] indole-9,2'-oxolane]-3,5'-dione => CoA + tryptoquialanine (rxn46058)
2-keto-4-hydroxybutyrolactone (cpd35969): formula C4H4O4, charge 0, mass 116.073; SMILES O=C1CC(O)OC1=O; InChIKey GHMAEIIKOBMFLV-UHFFFAOYSA-N; synonyms 4-hydroxy-2-oxobutyrolactone; 5-hydroxyoxolane-2,3-dione; MetaCyc CPD-19606
3-methyl-hexane-2,5-dione (cpd35972): formula C7H12O2, charge 0, mass 128.171; SMILES CC(=O)C[C@H](C)C(C)=O; InChIKey NLLILAUVOOREKR-YFKPBYRVSA-N; MetaCyc CPD-16991
(R)-3-hydroxy-L-tyrosine (cpd35976): formula C9H11NO4, charge 0, mass 197.19; SMILES [NH3+][C@H](C(=O)[O-])[C@H](O)c1ccc(O)cc1; InChIKey RKCRKDKQUDBXAU-JGVFFNPUSA-N; synonyms (R)-beta-hydroxy-L-tyrosine; MetaCyc CPD-15492
isobutanoyl-pyrrothine (cpd35977): formula C10H12N2O2S2, charge 0, mass 256.337; SMILES CC(C)C(=O)Nc1c2sscc-2n(C)c1=O; InChIKey VLMKNUITTLTJAL-UHFFFAOYSA-N; MetaCyc CPD-17935
4-deoxy-beta-D-delta4-GlcAp-(1->4)-D-GalNAc6S (cpd35980): formula C14H19NO14S, charge -2, mass 457.362; SMILES CC(=O)N[C@H]1C(O)O[C@H](COS(=O)(=O)[O-])[C@H](O[C@@H]2OC(C(=O)[O-])=C[C@H](O)[C@H]2O)[C@@H]1O; InChIKey SWAAHAFLSKFYKD-SQXQUMBFSA-L; synonyms 4-deoxy-beta-D-gluc-4-enuronosyl-(1,4)-N-acetyl--D-galactosamine 6-sulfate; MetaCyc CPD-17756; reaction: H2O + 4-deoxy-beta-D-delta4-GlcAp-(1->4)-D-GalNAc6S <=> 5-Dehydro-4-deoxy-D-glucuronate + N-Acetyl-D-galactosamine 6-sulfate (rxn46695)
alpha-L-sorbofuranose 1-phosphate (cpd35982): formula C6H11O9P, charge -2, mass 258.121; SMILES O=P([O-])([O-])OC[C@@]1(O)O[C@@H](CO)[C@@H](O)[C@@H]1O; InChIKey RHKKZBWRNHGJEZ-BGPJRJDNSA-L; synonyms alpha-L-sorbofuranose-1-P; MetaCyc CPD-16158; reaction: H+ [inside] + PTSH-PHOSPHORYLATED [inside] + alpha-L-sorbofuranose [outside] <=> Protein-Histidines [inside] + alpha-L-sorbofuranose 1-phosphate [inside] (rxn44266)
epi-aszonalenin C (cpd35983): formula C23H23N3O2, charge 0, mass 373.454; SMILES C=CC(C)(C)[C@]12C[C@H]3C(=O)Nc4ccccc4C(=O)N3C1Nc1ccccc12; InChIKey AVLMMDWEIUEKEK-IAZWUMQMSA-N; MetaCyc CPD-18326
tirandaligin (cpd35984): formula C22H26NO6, charge -1, mass 401.458; SMILES CC(/C=C/C([O-])=C1\C(=O)CNC1=O)=C\[C@@H](C)[C@H]1OC2(C)OC(C=C[C@@]23CO3)[C@@H]1C; InChIKey LTYHWFXVSQHTQH-KEDPETNPSA-M; MetaCyc CPD-18221
ambiguine L (cpd35988): formula C26H30N2O, charge 0, mass 386.536; SMILES [C-]#[N+][C@]12C=CC(C)(C)c3[nH]c4cccc5c4c3[C@]1(O)[C@H](CC[C@]2(C)C=C)C5(C)C; InChIKey GCEYOMBDTZKZAO-PKNULQPYSA-N; MetaCyc CPD-20784; reaction: O2 + 2-Oxoglutarate + H+ + Cl- + ambiguine L => H2O + CO2 + Succinate + ambiguine K (rxn41974)
pelargonidin 3-O-[2"-O-xylosyl) 6"-O-(caffeoyl) glucoside (cpd35989): formula C35H34O17, charge 0, mass 726.643; SMILES O=c1cc(O)cc2oc(-c3ccc(O)cc3)c(O[C@@H]3O[C@H](C[O+]=C([O-])C=Cc4ccc(O)c(O)c4)[C@@H](O)[C@H](O)[C@H]3O[C@@H]3OC[C@@H](O)[C@H](O)[C@H]3O)cc1-2; InChIKey JBMPKBPWGYJDNW-YONICNLVSA-N; synonyms pelargonidin 3-O-beta-D-(caffeoyl)-sambubioside; MetaCyc CPD-18100; reaction: Caffeoyl-CoA + pelargonidin 3-O-[2"-O-(xylosyl)] glucoside <=> CoA + pelargonidin 3-O-[2"-O-xylosyl) 6"-O-(caffeoyl) glucoside (rxn47977)
3,3',5'-trimethylmyricetin (cpd35990): formula C18H15O8, charge -1, mass 360.32; SMILES COc1cc(-c2oc3cc([O-])cc(O)c3c(=O)c2OC)cc(OC)c1O; InChIKey PLORYRPFPGAIDS-UHFFFAOYSA-M; synonyms myricetin 3,3',5'-trimethyl ether; MetaCyc CPD-14938; reaction: S-Adenosyl-L-methionine + Syringetin <=> S-Adenosyl-homocysteine + 2 H+ + 3,3',5'-trimethylmyricetin (rxn46321)
3-[(E)-2-isocyanoethenyl]-1H-indole (cpd35991): formula C11H8N2, charge 0, mass 168.198; SMILES [C-]#[N+]/C=C/c1c[nH]c2ccccc12; InChIKey JQMYMZZLIOIXEO-VOTSOKGWSA-N; synonyms (E) indolyl vinyl isonitrile; (E)-2-(1H-indol-3-yl)vinyl isocyanide; 3-[(E)-2-isocyanovinyl]indole; trans-indolyl vinyl isonitrile; MetaCyc CPD-20765; ChEBI 140654; reaction: O2 + 2-Oxoglutarate + H+ + (2S)-3-(1H-indol-3-yl)-2-isocyanopropanoate => H2O + 2 CO2 + Succinate + 3-[(E)-2-isocyanoethenyl]-1H-indole (rxn45193)
diasesamin (cpd35992): formula C20H18O6, charge 0, mass 354.359; SMILES c1cc2c(cc1[C@@H]1OC[C@@H]3[C@H]1CO[C@H]3c1ccc3c(c1)OCO3)OCO2; InChIKey PEYUIKBAABKQKQ-NSMLZSOPSA-N; MetaCyc CPD-19804
ferroheme c (cpd35994): formula C34H34FeN4O4S2, charge -2, mass 682.634; SMILES CC1=C(CCC(=O)[O-])C2=Cc3c(CCC(=O)[O-])c(C)c4[n]3[Fe-2]35[n]6c(c(C)c(C(C)S)c6=CC6=[N+]3C(=C4)C(C(C)S)=C6C)=CC1=[N+]25; InChIKey GGSQUICKPWEROU-IDTMDVKXSA-L; MetaCyc CPD-17061
9-methoxy-coniferyl alcohol (cpd35996): formula C11H14O3, charge 0, mass 194.23; SMILES COC/C=C/c1ccc(O)c(OC)c1; InChIKey SBENKNZHVXGNTP-ONEGZZNKSA-N; synonyms 2-methoxy-4-[(E)-3-methoxyprop-1-enyl]phenol; 9-methoxyconiferyl alcohol; coniferyl alcohol 9-methyl ester; coniferyl alcohol 9-methyl ether; gamma-methoxy-isoeugenol; MetaCyc CPD-17703; reaction: S-Adenosyl-L-methionine + Coniferol <=> S-Adenosyl-homocysteine + H+ + 9-methoxy-coniferyl alcohol (rxn42739)
allyl diphosphate (cpd35997): formula C3H5O7P2, charge -3, mass 215.016; SMILES C=CCOP(=O)([O-])OP(=O)([O-])[O-]; InChIKey HGLAYHSJJRYIBI-UHFFFAOYSA-K; synonyms allyl pyrophosphate; MetaCyc CPD-19707
2-deoxytetronic acid (cpd35999): formula C4H7O4, charge -1, mass 119.097; SMILES O=C([O-])CC(O)CO; InChIKey DZAIOXUZHHTJKN-UHFFFAOYSA-M; synonyms 3,4-dihydroxybutanoate; MetaCyc CPD-16714
5-methyl-CTP (cpd36000): formula C10H14N3O14P3, charge -4; SMILES Cc1cn([C@@H]2O[C@H](COP(=O)([O-])OP(=O)([O-])OP(=O)([O-])[O-])[C@@H](O)[C@H]2O)c(=O)nc1N; InChIKey YIJVOACVHQZMKI-JXOAFFINSA-J; synonyms m(5)CTP; m5CTP; MetaCyc CPD0-2549; ChEBI 142795; reaction: H2O + 5-methyl-CTP => PPi + H+ + 5-methyl-CMP (rxn54538)
(2E)-3-(methylsulfanyl)prop-2-enoate (cpd36002): formula C4H5O2S, charge -1, mass 117.142; SMILES CS/C=C/C(=O)[O-]; InChIKey RCZLOQQOUWHMIS-NSCUHMNNSA-M; synonyms 3-(methylsulfanyl)acryloate; 3-(methylthio)acryloate; MetaCyc CPD-17925
indol-5-one (cpd36003): formula C8H5NO, charge 0, mass 131.134; SMILES O=C1C=CC2=NC=CC2=C1; InChIKey CHCVONSEJKYYBG-UHFFFAOYSA-N; MetaCyc CPD-18140
(2S)-4-{[(1R)-1-carboxy-2-(1H-imidazol-4-yl)ethyl]amino}-2-[(1-carboxyethyl)amino]butanoate (cpd36005): formula C13H19N4O6, charge -1, mass 327.316; SMILES CC([NH2+][C@@H](CC[NH2+][C@H](Cc1c[nH]cn1)C(=O)[O-])C(=O)[O-])C(=O)[O-]; InChIKey WLNNYKMTYVPSDL-VYDKEIKOSA-M; synonyms (2S)-2-[(1-carboxyethyl)amino]-3-(D-histidinyl)propanoate; N-[(3S)-3-{[(1S)-1-carboxyethyl]amino}-3-carboxypropyl]-D-histidine; staphylopine; MetaCyc CPD-21428; ChEBI 141669; reaction: H2O + NADP + (2S)-4-{[(1R)-1-carboxy-2-(1H-imidazol-4-yl)ethyl]amino}-2-[(1-carboxyethyl)amino]butanoate <=> NADPH + Pyruvate + 2 H+ + (2S)-2-amino-4-{[(1R)-1-carboxy-2-(1H-imidazol-4-yl)ethyl]amino}butanoate (rxn47058)
S-benzyl-gamma-glutamylcysteine (cpd36006): formula C15H19N2O5S, charge -1, mass 339.385; SMILES [NH3+][C@@H](CCC(=O)N[C@@H](CSCc1ccccc1)C(=O)[O-])C(=O)[O-]; InChIKey DFOHPWOFJIEXJX-RYUDHWBXSA-M; MetaCyc CPD-21165; reaction: H2O + S-benzyl-glutatione <=> Glycine + S-benzyl-gamma-glutamylcysteine (rxn45311)
purine nucleotide phosporamidate (cpd36008): formula C5H10NO6PR, charge -1; SMILES *[C@@H]1O[C@H](COP(N)(=O)[O-])[C@@H](O)[C@H]1O; synonyms a purine nucleotide phosphoramidate; MetaCyc CPD0-2580
beta-L-xylopyranose (cpd36010): formula C5H10O5, charge 0, mass 150.131; SMILES O[C@H]1[C@H](O)[C@@H](O)OC[C@@H]1O; InChIKey SRBFZHDQGSBBOR-QTBDOELSSA-N; MetaCyc CPD-21257
arabidopyl alcohol (cpd36011): formula C9H7O5, charge -1, mass 195.151; SMILES O=C([O-])c1cc(/C=C/CO)cc(=O)o1; InChIKey JZWUYCGDMCRRTE-OWOJBTEDSA-M; MetaCyc CPD-18129; reaction: H+ + NADH-P-OR-NOP + arabidopaldehyde <=> NAD-P-OR-NOP + arabidopyl alcohol (rxn43259)
protogracillin (cpd36013): formula C51H84O23, charge 0, mass 1065.211; SMILES C[C@H](CC[C@@]1(O)O[C@H]2C[C@H]3[C@@H]4CC=C5C[C@@H](O[C@@H]6O[C@H](CO)[C@@H](O)[C@H](O[C@@H]7O[C@H](CO)[C@@H](O)[C@H](O)[C@H]7O)[C@H]6O[C@@H]6O[C@@H](C)[C@H](O)[C@@H](O)[C@H]6O)CC[C@]5(C)[C@H]4CC[C@]3(C)C2[C@@H]1C)CO[C@@H]1O[C@H](CO)[C@@H](O)[C@H](O)[C@H]1O; InChIKey GMCGZPQYTRHQRU-DIRUUWFYSA-N; MetaCyc CPD-15470; reaction: H2O + protogracillin <=> D-Glucose + 26-degluco-protogracillin (rxn46691)
5-ethyl-4-hydroxy-2-methyl-3(2H)-furanone (cpd36014): formula C7H9O3, charge -1, mass 142.154; SMILES CCc1oc(C)c(O)c1[O-]; InChIKey NLISWHFZYUDSMH-UHFFFAOYSA-M; MetaCyc CPD-20120